Mixed primary glial cultures were established from cortical and spinal cord regions of wild-type mice and mice expressing ALS–causing mutant human SOD1 and the inflammatory and heat shock responses were investigated in these cultures
Regional differences in the inflammatory and heat shock response in glia: implications for ALS. Benjamin E. Clarke, et al. Cell Stress Chaperones. 2019 Sep;24(5):857-870. PMC6717175, GA

Mixed primary glial cultures were established from cortical and spinal cord regions of wild-type mice and mice expressing ALS–causing mutant human SOD1 and the inflammatory and heat shock responses were investigated in these cultures. In the absence of stress, all cultures appeared to have similar cellular composition, levels of inflammatory mediators and similar expression level of heat shock proteins. When stimulated, spinal cord glia were more reactive and activated the inflammatory pathway more readily than cortical glia; this response was similar in wild-type and SOD1G93A glial cultures. Although the heat shock response was similar in spinal cord and cortical glial, in SOD1G93A expressing glia from both the spinal cord and cortex, the induction of heat shock response was diminished. This impaired heat shock response in SOD1G93A glia may therefore contribute to the exacerbated inflammatory reactions observed in ALS mice.

Candidate Homo sapiens genes, from OCR of the figure and alias matching: IRF6, HSPA1A, HSPA4, GANAB, CORD1
